Metabolic Adaptation and Cellular Stress Response As Targets for Cancer Therapy
Metabolic Adaptation and Cellular Stress Response As Targets for Cancer Therapy. Chang Jun Lee, et al. World J Mens Health. 2024 Jan;42(1). PMC10782118, F1

Metabolism plays a crucial role in regulating cellular processes. This schematic shows the essential role of metabolism in regulating various cellular processes. It highlights key metabolic pathways such as the tricarboxylic acid (TCA) cycle, DNA synthesis, fatty acid metabolism, glutamine metabolism, and ion regulation. These pathways are critical for the proper functioning and maintenance of cells. Understanding the intricate connections and regulation of these metabolic processes is crucial for studying cellular physiology and developing innovative approaches for therapeutic interventions. ATP: adenosine triphosphate, ROS: reactive oxygen species
